Organism: Leptospira borgpetersenii serovar Hardjo-bovis (strain L550)

Sub-pathway: alpha-ribazole from 5,6-dimethylbenzimidazole
Step 1 of 2: Nicotinate-nucleotide--dimethylbenzimidazole phosphoribosyltransferase, gene cobT (LBL_0245), UniProt Q055Y6, EC 2.4.2.21
  5,6-dimethylbenzimidazole + nicotinate beta-D-ribonucleotide = alpha-ribazole 5'-phosphate + nicotinate + H(+) [RHEA:11196]
  Function: Catalyzes the synthesis of alpha-ribazole-5'-phosphate from nicotinate mononucleotide (NAMN) and 5,6-dimethylbenzimidazole (DMB).
  Evidence for the pathway: by sequence model

Pathway: alpha-ribazole biosynthesis (nucleoside biosynthesis) in Leptospira borgpetersenii serovar Hardjo-bovis (strain L550).
